Organism: Homo sapiens
Source: UniProt tissue, tissue

Members (4):
1. FANCM, MEIOC, NANOS1, STRA8

Category: Fetal ovaries